Curated chemical-gene interactions, Comparative Toxicogenomics Database
Organism: Homo sapiens

The compound results in increased expression of protein:
- BMP1, CCDC28A, CFD, CKM, MT-CO3, CRIM1, FBXO11, FN1, GDN, GRB7, GULP1, HABP2, HTRA1, IGFBP3, IGFBP4, IGFBP7, IREB2, LOXL2, MYCBP2, NHS, NTN4, PLAU, QSOX1, RABX5, SARM1, TDRD7, TFPI, TGFBI, TSKU, TSP1 (PMID 33219560)
- ACSL3, FASN (PMID 33221320)
- BAX, NFKBIA (PMID 30239936)
- BECN1 (PMID 32430275)
- PTEN (PMID 32070776)

The compound results in increased expression of mRNA:
- EFCAB3, H2AC14, LINC00311, LINC00632, PDE6C, WDR49 (PMID 29348435)
- ATF3, HSPA1A, MT1X, MT2A, NQO1 (PMID 39216545)
- ATF4, GSDMD, NLRP3 (PMID 33973267)
- SMARCA4, TGFB1, TP53 (PMID 33219560)

The compound results in decreased expression of protein:
- FUS, PR38A, PRNP, RSRC2, SRSF10, SRSF11, SRSF4, TAF15, TOP1, TP53, TRA2A (PMID 33219560)
- BCL2, CHUK (PMID 30239936)
- SQSTM1 (PMID 32430275)

The compound affects the expression of mRNA:
- BAX, MIR21, MIR29A (PMID 32070776)

The compound results in decreased expression of mRNA:
- BCL2, PTEN (PMID 32070776)

The compound results in increased secretion of protein:
- ICAM1 (PMID 33973267)

The compound results in increased activity of protein:
- LDHA (PMID 25996036)

The compound results in decreased phosphorylation of protein:
- MTOR (PMID 32430275)

Interactions in context:
- dorsomorphin inhibits the reaction [the compound results in increased expression of BECN1 protein] (PMID 32430275)
- dorsomorphin inhibits the reaction [the compound results in decreased phosphorylation of MTOR protein] (PMID 32430275)
- dorsomorphin inhibits the reaction [the compound results in decreased expression of SQSTM1 protein] (PMID 32430275)
- the compound results in increased expression of and results in increased splicing of XBP1 mRNA (PMID 33973267)

Effects on cell and tissue processes:
- the compound affects apoptotic process, in Human Umbilical Vein Endothelial Cells (PMID 32070776)
- the compound results in increased autophagosome assembly, in Neurons, Cell Line, Tumor (PMID 32430275)
- alpha-Linolenic Acid inhibits the reaction [the compound results in decreased cellular metabolic process], in Human Umbilical Vein Endothelial Cells (PMID 33221320)
- the compound results in decreased cellular metabolic process, in Human Umbilical Vein Endothelial Cells (PMID 32070776, 33221320)
- Oleic Acid inhibits the reaction [the compound results in decreased cellular metabolic process], in Human Umbilical Vein Endothelial Cells (PMID 33221320)
- the compound results in increased lactate dehydrogenase activity, in MDA-MB-231 Cells (PMID 25996036)
- alpha-Linolenic Acid inhibits the reaction [the compound results in decreased lipid droplet formation], in Human Umbilical Vein Endothelial Cells (PMID 33221320)
- the compound results in decreased lipid droplet formation, in Human Umbilical Vein Endothelial Cells (PMID 33221320)
- Oleic Acid inhibits the reaction [the compound results in decreased lipid droplet formation], in Human Umbilical Vein Endothelial Cells (PMID 33221320)
- the compound results in increased negative regulation of cell growth, in MDA-MB-231 Cells (PMID 25996036)
- the compound results in increased negative regulation of cell population proliferation, in MDA-MB-231 Cells (PMID 25996036)
- the compound results in increased negative regulation of G1/S transition of mitotic cell cycle, in MDA-MB-231 Cells (PMID 25996036)
- the compound results in increased positive regulation of apoptotic process, in Liver, Hepatocytes, Cell Line (PMID 30239936)
- the compound results in decreased positive regulation of cell population proliferation, in Umbilical Cord (PMID 33973267)
- the compound results in increased positive regulation of reactive oxygen species biosynthetic process, in Liver, Hepatocytes, Cell Line (PMID 30239936)
- the compound results in increased positive regulation of reactive oxygen species biosynthetic process, in MDA-MB-231 Cells (PMID 25996036)
- dorsomorphin inhibits the reaction [the compound results in increased protein lipidation], in Neurons, Cell Line, Tumor (PMID 32430275)
- the compound results in increased protein lipidation, in Neurons, Cell Line, Tumor (PMID 32430275)
- the compound affects regulation of mitochondrial membrane potential, in MCF-7 Cells (PMID 32070776)
- the compound affects regulation of mitochondrial membrane potential, in Breast, Cell Line, Tumor (PMID 32070776)

Compound: graphene oxide (MeSH C000628730)
